1,2-Bis-O-sinapoyl-beta-D-glucoside (cpd02622) in ModelSEED biochemistry

formula C28H32O14, charge 0, mass 592.0; SMILES COc1cc(/C=C/C(=O)O[C@@H]2O[C@H](CO)[C@@H](O)[C@H](O)[C@H]2OC(=O)/C=C/c2cc(OC)c(O)c(OC)c2)cc(OC)c1O; InChIKey KQDOTXAUJBODDM-STUNQXDBSA-N

Synonyms: 1,2-di-O-sinapoyl beta-D-glucose; 1,2-di-O-sinapoyl-beta-D-glucose; 1-O-[(2E)-3-(4-hydroxy-3,5-dimethoxyphenyl)prop-2-enoyl]-2-O-[(2E)-3-(4-hydroxy-3,5-dimethoxyphenyl)prop-2-enoyl]-beta-D-glucopyranose; sinapoyl 2-O-sinapoyl-beta-D-glucoside

KEGG C04275; MetaCyc 12-BIS-O-SINAPOYL-BETA-D-GLUCOSIDE; ChEBI 27993

Formed in:
- 2 1-O-Sinapoyl-beta-D-glucose <=> D-Glucose + 1,2-Bis-O-sinapoyl-beta-D-glucoside (rxn00046, EC 2.3.1.103)
- 2 1-O-Sinapoyl-beta-D-glucose <=> beta-D-Glucose + 1,2-Bis-O-sinapoyl-beta-D-glucoside (rxn15014, EC 2.3.1.103)
- 2 1-O-Sinapoyl-beta-D-glucose <=> 1,2-Bis-O-sinapoyl-beta-D-glucoside + alpha-D-Glucose (rxn15015, EC 2.3.1.103)